SynGO synapse annotation of Ntrk2
GO-CAM causal activity model. Organism: Rattus norvegicus.
Rationale: Figure 8; "Myo5a mediates the postendocytic recycling of TrkB-FL and contributes to the BDNF-triggered translocation of TrkB-FL into dendritic spines and sustained downstream signaling. (A) Cultured hippocampal neurons (18-21 DIV) were transfected with GFP before the experiment and treated with monensin (10uM) or TAT-5aExon55-66 (1uM) for 30min, followed by BDNF (50ng/ml) stimulation for 60min. No BDNF was added for the control (CON) group. Then, neurons were fixed and permeabilized. TrkB-FL was stained with anti-TrkB (C-14) antibody and labeled with Alexa Fluor 594, as described in the Materials and Methods. Representative images of two types of TrkB-FL localization are shown: arrows indicate TrkB-FL localization in spines and arrowheads indicate TrkB-FL outside the spine. Magnifications are shown to the right. Scale bar: 5um. (B) Quantitative analysis of the percentage of TrkB-FL puncta in mature spines (mushroom-shaped) as a proportion of all TrkB-FL puncta for the cells shown in A. Graphs show mean±s.e.m. determined from the results of more than three independent experiments (n=90-100 spines from the secondary branches of dendrites of 8-10 neurons for each group per independent experiment). *P<0.05 versus CON group; #P<0.05 (χ2 test).". Experimental description: Neuronal culture: species of the neuronal culture not stated in the paper. Overexpressed proteins: "Plasmid constructs of rat TrkB-FL, TrkB.T1, TrkB mutant constructs, Myc-Rab11, HA-Rab3a were kept in our laboratory (Zhao et al., 2009; Huang et al., 2013)"

Annotated activities:
1. activity of Ntrk2 [cell-based assay, confocal microscopy, over expression analysis: PMID 25632160]
   occurs in: postsynapse (part of glutamatergic synapse (part of hippocampal formation)) [PMID 25632160]

Gene products: Ntrk2